MC3R-MRAP complex
Homo sapiens, CORUM

MRAP and MRAP2 can interact with all 5 melanocortin receptors (MCRs). This interaction results in MC2R surface expression and signaling. In contrast, MRAP and MRAP2 can reduce MC1R, MC3R, MC4R, and MC5R responsiveness to [Nle4,D-Phe7]alpha-melanocyte-stimulating hormone (NDP-MSH) (PMID: 19329486).

Functions: G protein-coupled receptor signaling pathway
Cell line: CHO cells
Purification: coimmunoprecipitation
Reference: PMID 19329486

Subunits (2):
- MC3R (melanocortin 3 receptor): Melanocortin receptor 3
- MRAP (melanocortin 2 receptor accessory protein): Melanocortin-2 receptor accessory protein
